Type: synthetic organic, approved drug

Targets:
- isocitrate dehydrogenase (NADP(+)) 1 [IDH1] (inhibitor, inhibition; human; PMID 32071674)
- isocitrate dehydrogenase (NADP(+)) 2 [IDH2] (inhibitor, inhibition; human; PMID 32071674)

Ligand: vorasidenib